MNXR207281: reaction in the MetaNetX namespace

Reaction: hydrogencarbonate (MNXM1094693) [side 1] + 2,4-dinitrophenyl-S-glutathione (MNXM1101886) [side 1] + prostaglandin-d3 (MNXM1560468) [side 2] = hydrogencarbonate (MNXM1094693) [side 2] + 2,4-dinitrophenyl-S-glutathione (MNXM1101886) [side 2] + prostaglandin-d3 (MNXM1560468) [side 1]
Mass and charge balanced. Transport between compartments.
Compounds:
- hydrogencarbonate (MNXM1094693; chebi:17544), CHO3, charge -1, SMILES [H]OC(=O)[O-]
- 2,4-dinitrophenyl-S-glutathione (MNXM1101886; chebi:133977), C16H18N5O10S, charge -1, SMILES [NH3+][C@@H](CCC(=O)N[C@@H](CSC1=C([N+](=O)[O-])C=C([N+](=O)[O-])C=C1)C(=O)NCC(=O)[O-])C(=O)[O-]
- prostaglandin-d3 (MNXM1560468; vmhM:HC02210), C20H29O5, charge -1, SMILES CC/C=C\C[C@H](O)/C=C/[C@H]1C(=O)C[C@H](O)[C@@H]1C/C=C/CCCC(=O)[O-]

The same reaction in each source database:
- VMH r2282: Bicarbonate [cytosol] + 1-(S-Glutathionyl)-2,4-Dinitrobenzene [cytosol] + prostaglandin-d3 [extracellular] => Bicarbonate [extracellular] + 1-(S-Glutathionyl)-2,4-Dinitrobenzene [extracellular] + prostaglandin-d3 [cytosol]
